Organism: Escherichia coli
Category: Metabolite Pathway / Metabolic

## Summary
Galactose can be synthesized through two pathways: melibiose degradation involving an alpha galactosidase and lactose degradation involving a beta galactosidase. Melibiose is first transported inside the cell through the melibiose:Li+/Na+/H+ symporter. Once inside the cell, melibiose is degraded through alpha galactosidase into an alpha-D-galactose and a beta-D-glucose. The beta-D-glucose is phosphorylated by a glucokinase to produce a beta-D-glucose-6-phosphate which can spontaneously be turned into a alpha D glucose 6 phosphate. This alpha D-glucose-6-phosphate is metabolized into a glucose -1-phosphate through a phosphoglucomutase-1. The glucose -1-phosphate is transformed into a uridine diphosphate glucose through UTP--glucose-1-phosphate uridylyltransferase. The product, uridine diphosphate glucose, can undergo a reversible reaction in which it can be turned into uridine diphosphategalactose through an UDP-glucose 4-epimerase. Galactose can also be produced by lactose degradation involving a lactose permease to uptake lactose from the environment and a beta-galactosidase to turn lactose into Beta-D-galactose. Beta-D-galactose can also be uptaken from the environment through a galactose proton symporter. Galactose is degraded through the following process: Beta-D-galactose is introduced into the cytoplasm through a galactose proton symporter, or it can be synthesized from an alpha lactose that is introduced into the cytoplasm through a lactose permease. Alpha lactose interacts with water through a beta-galactosidase resulting in a beta-D-glucose and beta-D-galactose. Beta-D-galactose is isomerized into D-galactose. D-Galactose undergoes phosphorylation through a galactokinase, hence producing galactose 1 phosphate. On the other side of the pathway, a gluose-1-phosphate (product of the interaction of alpha-D-glucose 6-phosphate with a phosphoglucomutase resulting in a alpha-D-glucose-1-phosphate, an isomer of Glucose 1-phosphate, or an isomer of Beta-D-glucose 1-phosphate) interacts with UTP and a hydrogen ion in order to produce a uridine diphosphate glucose. This is followed by the interaction of galactose-1-phosphate with an established amount of uridine diphosphate glucose through a galactose-1-phosphate uridylyltransferase, which in turn output a glucose-1-phosphate and a uridine diphosphate galactose. The glucose -1-phosphate is transformed into a uridine diphosphate glucose through UTP--glucose-1-phosphate uridylyltransferase. The product, uridine diphosphate glucose, can undergo a reversible reaction in which it can be turned into uridine diphosphategalactose through an UDP-glucose 4-epimerase, and so the cycle can keep going as long as more lactose or galactose is imported into the cell

## Steps
1. Transport: Hydrogen Ion [Periplasmic Space] + α-Lactose [Periplasmic Space] => Hydrogen Ion [Cytosol] + α-Lactose [Cytosol]; transporter: Lactose permease (lacY)
2. Water + α-Lactose => β-D-Galactose + β-D-Glucose; catalysed by β-galactosidase (lacZ); EC 3.2.1.23
3. Transport: Hydrogen Ion [Periplasmic Space] + β-D-Galactose [Periplasmic Space] => Hydrogen Ion [Cytosol] + β-D-Galactose [Cytosol]; transporter: Galactose-proton symporter (galP)
4. β-D-Galactose => D-Galactose; catalysed by Aldose 1-epimerase (galM); in Cytosol
5. D-Galactose + Adenosine triphosphate => Adenosine diphosphate + Hydrogen Ion + Galactose 1-phosphate; catalysed by Galactokinase (galK); EC 2.7.1.6
6. β-D-Glucose [Periplasmic Space] + HPr - phosphorylated [Cytosol] => β-D-Glucose 6-phosphate [Cytosol] + HPr [Cytosol]; catalysed by glucose PTS permease (ptsG, crr) in Inner Membrane; EC 2.7.1.69
7. β-D-Glucose 6-phosphate => Glucose 6-phosphate; catalysed by putative aldose 1-epimerase (yeaD), Glucose-6-phosphate isomerase (pgi); in Cytosol
8. Glucose 6-phosphate => α-D-glucose-1-phosphate; catalysed by Phosphoglucomutase-1 (PGM1); in Cytosol
9. α-D-glucose-1-phosphate + Hydrogen Ion + Uridine triphosphate => Pyrophosphate + Uridine diphosphate glucose; catalysed by UTP--glucose-1-phosphate uridylyltransferase_ (galU); in Cytosol
10. Galactose 1-phosphate + Uridine diphosphate glucose => α-D-glucose-1-phosphate + Uridine diphosphategalactose; catalysed by galactose-1-phosphate uridylyltransferase (galT); in Cytosol
11. Uridine diphosphate glucose <=> Uridine diphosphategalactose; catalysed by UDP-glucose 4-epimerase (galE); EC 5.1.3.2; in Cytosol
12. β-D-Glucose 6-phosphate => β-D-glucose 1-phosphate; catalysed by Putative beta-phosphoglucomutase (ycjU); EC 5.4.2.6
13. α-D-Glucose [Extracellular Space] + HPr - phosphorylated [Cytosol] => HPr [Cytosol]; catalysed by glucose PTS permease (ptsG, crr) in Inner Membrane
14. Adenosine triphosphate + β-D-Glucose => Hydrogen ion + Adenosine diphosphate + β-D-Glucose 6-phosphate; catalysed by Glucokinase (glk); EC 2.7.1.2; in Cytosol
15. Transport: Melibiose [Periplasmic Space] + Lithium [Periplasmic Space] => Lithium [Cytosol] + Melibiose [Cytosol]; transporter: Melibiose carrier protein (melB)
16. Transport: Melibiose [Periplasmic Space] + Sodium [Periplasmic Space] => Sodium [Cytosol] + Melibiose [Cytosol]; transporter: Melibiose carrier protein (melB)
17. Transport: Melibiose [Periplasmic Space] + Hydrogen Ion [Periplasmic Space] => Hydrogen Ion [Cytosol] + Melibiose [Cytosol]; transporter: Melibiose carrier protein (melB)
18. Melibiose + Water => D-Galactose + β-D-Glucose; catalysed by alpha-galactosidase (melA); EC 3.2.1.22; in Cytosol

## Linked pathways
Gluconeogenesis from L-Malic Acid (SMP0000839) via β-D-Glucose 6-phosphate

## Proteins
putative aldose 1-epimerase (yeaD, P39173); Glucose-specific phosphotransferase enzyme IIA component (crr, P69783); PTS system glucose-specific EIICB component (ptsG, P69786); Aldose 1-epimerase (galM, P0A9C3); UTP--glucose-1-phosphate uridylyltransferase_ (galU, P0AEP3); Galactokinase (galK, P0A6T3); Glucose-6-phosphate isomerase (pgi, P0A6T1); Glucokinase (glk, P0A6V8); Phosphocarrier protein HPr (ptsH, P0AA04); Lactose permease (lacY, P02920); Alpha-galactosidase (melA, P06720); Beta-galactosidase (lacZ, P00722); UDP-glucose 4-epimerase (galE, P09147); Galactose-1-phosphate uridylyltransferase (galT, P09148); Phosphoglucomutase-1 (PGM1, P36871); Galactose-proton symporter (galP, P0AEP1); Putative beta-phosphoglucomutase (ycjU, P77366); Melibiose carrier protein (melB, P02921)

## Metabolites
Adenosine diphosphate; Adenosine triphosphate; D-Galactose; Galactose 1-phosphate; Glucose 6-phosphate; Hydrogen Ion; Hydrogen ion; Lithium; Melibiose; Pyrophosphate; Sodium; Uridine diphosphate glucose; Uridine diphosphategalactose; Uridine triphosphate; Water; α-D-Glucose; α-D-glucose-1-phosphate; α-Lactose; β-D-Galactose; β-D-Glucose; β-D-Glucose 6-phosphate; β-D-glucose 1-phosphate

## References
PMID 4284510, PMID 12695547, PMID 12007641, PMID 8647345, PMID 12893935, PMID 6767683, PMID 6426769, PMID 13718526, PMID 10438463, PMID 10209755, PMID 11937062, PMID 5543331, PMID 1530890

Pathway: Galactose Metabolism (SMP0000841, PW000821)